# Citrobacter infection
KEGG disease H00302
Category: Bacterial infectious disease

Citrobacter species may cause infections in neonates and immunocompromised hosts. Among them, C. koseri is an important cause of neonatal meningitis and brain abscess formation. Neonates may acquire C. koseri horizontally in hospital settings or vertically from the mother at delivery.

Pathogens
* Citrobacter koseri (infants and immunocompromised)
* Citrobacter freundii (immunocompromised)

Classification
* Human diseases in ICD-11 classification > 01 Certain infectious or parasitic diseases > Other bacterial diseases > 1C41  Bacterial infection of unspecified site
* Genome-based classification of infectious diseases > Bacterial infections > Infections caused by enterobacteria

Cross-references
* ICD-11: 1C41

References
* Doran TI. The role of Citrobacter in clinical disease of children: review. Clin Infect Dis 28:384-94 (1999) doi:10.1086/515106
* Prais D et al. Citrobacter koseri (diversus) meningitis in an otherwise healthy adolescent. Scand J Infect Dis 35:202-4 (2003) doi:10.1080/0036554021000026997
